Automatic matches of the figure's words to Homo sapiens gene names (unchecked): CDH1, RHO, FH, DAP

Caption: While the Rho (Rho-GTP) is activated, sequential activation of Rho-kinase with p190A Rho-GTPase-activating protein (p190A Rho-GAP) occurs and then phosphorylates MLC. As a result, the increased phosphorylation of MLC leads to more accumulation of actomyosin, contributing to the expression of cadherin (E-cadherin or P-cadherin) and suppressing the transformed growth in cells and the induction of entosis. When the Rho (Rho-GTP) is activated, lack of p190A or presence of ROCK inhibitors suppresses the MLC to reduce the actomyosin, resulting in the inhibition of cadherin and promoting transformed growth in cells with the attenuation of entosis.
Paper: Rho-ROCK signaling mediates entotic cell death in tumor. Chong Zeng, et al. Cell Death Discov. 2020;6:4. PMC7026421, F1
Pathway figure: Rho-ROCK signaling mediates entotic cell death in tumor
